Organism: Enterobacter sp. (strain 638)

Sub-pathway: N-formimidoyl-L-glutamate from L-histidine
Step 1 of 3: Histidine ammonia-lyase, gene hutH (Ent638_1264), UniProt A4W8B5, EC 4.3.1.3
  L-histidine = trans-urocanate + NH4(+) [RHEA:21232]
  Location: Cytoplasm
  Evidence for the pathway: by sequence model
Step 2 of 3: Urocanate hydratase, gene hutU (Ent638_1263), UniProt A4W8B4, EC 4.2.1.49
  4-imidazolone-5-propanoate = trans-urocanate + H2O [RHEA:13101]
  Cofactors: NAD(+)
  Location: Cytoplasm
  Evidence for the pathway: by sequence model

Sub-pathway: L-glutamate from N-formimidoyl-L-glutamate (hydrolase route)
Step 1 of 1: Formimidoylglutamase, gene hutG (Ent638_1261), UniProt A4W8B2, EC 3.5.3.8
  N-formimidoyl-L-glutamate + H2O = formamide + L-glutamate [RHEA:22492]
  Cofactors: Mn(2+)
  Function: Catalyzes the conversion of N-formimidoyl-L-glutamate to L-glutamate and formamide.
  Evidence for the pathway: by sequence model

Pathway: L-histidine degradation into L-glutamate (amino-acid degradation) in Enterobacter sp. (strain 638).
